An enzyme class
Reactions measured:
- ATP + Coenzyme A + Acetate <-> Diphosphate + AMP + Acetyl-CoA
- Coenzyme A + 5'-O-[acetoxy(hydroxy)phosphoryl]adenosine <-> AMP + Acetyl-CoA
- ATP + Acetate <-> Diphosphate + 5'-O-[acetoxy(hydroxy)phosphoryl]adenosine
- ATP + Coenzyme A + Propanoate <-> Diphosphate + AMP + Propanoyl-CoA
- Coenzyme A + Propinol adenylate <-> AMP + Propanoyl-CoA
- ATP + Coenzyme A + Butanoate <-> Diphosphate + AMP + Butanoyl-CoA
- ATP + Propanoate <-> Diphosphate + Propinol adenylate
- ATP + Coenzyme A + Acrylate <-> Diphosphate + AMP + Acryloyl-CoA
- ATP + Coenzyme A + Pentanoate <-> Diphosphate + AMP + Pentanoyl-CoA
- ATP + Coenzyme A + 3-Methylvalerate <-> Diphosphate + AMP + 3-Methylvaleroyl-CoA
- ATP + Coenzyme A + 4-Methylvalerate <-> Diphosphate + AMP + 4-Methylvaleroyl-CoA
- ATP + Coenzyme A + Heptanoate <-> Diphosphate + AMP + Heptanoyl-CoA
- ATP + Coenzyme A + Octanoate <-> Diphosphate + AMP + Octanoyl-CoA
- ATP + Coenzyme A + Hexanoate <-> Diphosphate + AMP + Hexanoyl-CoA
- ATP + Coenzyme A + 3-Bromopropanoic acid <-> Diphosphate + AMP + 3-Bromopropanoyl-CoA
- ATP + Coenzyme A + Vinylacetate <-> Diphosphate + AMP + Vinylacetyl-CoA
- ATP + Coenzyme A + Propynoate <-> Diphosphate + AMP + Propynoyl-CoA
- ATP + Coenzyme A + Fluoroacetate <-> Diphosphate + AMP + Fluoroacetyl-CoA
- ATP + Coenzyme A + 3-Chloropropanoic acid <-> Diphosphate + AMP + 3-Chloropropanoyl-CoA
- ATP + Coenzyme A + D-Alanine <-> Diphosphate + AMP + D-Alanyl-CoA
- ATP + Coenzyme A + 2,3-Dihydroxybenzoate <-> Diphosphate + AMP + 2,3-Dihydroxybenzoyl-CoA
- ATP + Coenzyme A + Phenylalanine <-> Diphosphate + AMP + Phenylalanyl-CoA
- ATP + Coenzyme A + Tyrosine <-> Diphosphate + AMP + Tyrosyl-CoA
- ATP + Glycine + Coenzyme A <-> Diphosphate + AMP + Glycyl-CoA

EC 6.2.1.1, acetate---CoA ligase (SABIO-RK enzyme)
Other names: acetate:CoA ligase (AMP-forming); acetyl-CoA synthetase; acetyl activating enzyme; acetate thiokinase; acyl-activating enzyme; acetyl coenzyme A synthetase; acetic thiokinase; acetyl CoA ligase; acetyl CoA synthase; acetyl-coenzyme A synthase; short chain fatty acyl-CoA synthetase; short-chain acyl-coenzyme A synthetase; ACS
Class: Ligases > Forming carbon-sulfur bonds > Acid--thiol ligases